(-)-vetispiradiene + reduced [NADPH--hemoprotein reductase] + O2 = solavetivol + oxidized [NADPH--hemoprotein reductase] + H2O + H(+)
Rhea reaction RHEA:28623

Left side:
- (-)-vetispiradiene [premnaspirodiene]: CHEBI:46971; formula C15H24, charge 0; SMILES C=C(C)[C@@H]1CC[C@@]2(C1)C(C)=CCC[C@H]2C
- reduced [NADPH--hemoprotein reductase]: GENERIC:11964; reactive part FMNH2 (CHEBI:57618)
- O2 [dioxygen]: CHEBI:15379; formula O2, charge 0; SMILES O=O
Right side:
- solavetivol: CHEBI:61307; formula C15H24O, charge 0; SMILES C=C(C)[C@@H]1CC[C@@]2(C1)C(C)=C[C@@H](O)C[C@H]2C
- oxidized [NADPH--hemoprotein reductase]: GENERIC:11965; reactive part FMN (CHEBI:58210)
- H2O [water]: CHEBI:15377; formula H2O, charge 0; SMILES O
- H(+) [hydron]: CHEBI:15378; formula H, charge 1; SMILES [H+]
Reaction SMILES (left to right): C=C(C)[C@@H]1CC[C@@]2(C1)C(C)=CCC[C@H]2C.CC1=C(C)C=C2C(=C1)NC1=C(NC(=O)NC1=O)N2C[C@H](O)[C@H](O)[C@H](O)COP(=O)([O-])[O-].O=O>>C=C(C)[C@@H]1CC[C@@]2(C1)C(C)=C[C@@H](O)C[C@H]2C.CC1=C(C)C=C2C(=C1)/N=C1/C(=O)[N-]C(=O)N=C1N2C[C@H](O)[C@H](O)[C@H](O)COP(=O)([O-])[O-].[H]O[H].[H+]
Status: approved, chemically balanced.
Cross-references: MetaCyc RXN-4842; KEGG R09576
Comment: RHEA:28263 part of RHEA:32455.

Literature: PMID:17715131
